# nuclear receptor subfamily 2 group F member 3
KEGG ortholog K14032
Symbol: NR2F3, svp

## Functional classification
* KEGG Orthology (KO) > Brite Hierarchies > Protein families: genetic information processing > Transcription factors
* KEGG Orthology (KO) > Brite Hierarchies > Protein families: signaling and cellular processes > Nuclear receptors
* Transcription factors > Eukaryotic type > Zinc finger > Cys4 hepatocyte nuclear factor 4-like
* Nuclear receptors > 2. Hepatocyte nuclear factor 4 like > 2F. COUP-TF like receptor

## Genes in model organisms
* Drosophila melanogaster (fruit fly): svp

## References
* Mlodzik M et al. The Drosophila seven-up gene, a member of the steroid receptor gene superfamily, controls photoreceptor cell fates. Cell 60:211-24 (1990) PMID:2105166
* Kanai MI et al. seven-up Controls switching of transcription factors that specify temporal identities of Drosophila neuroblasts. Dev Cell 8:203-13 (2005) doi:10.1016/j.devcel.2004.12.014
